Subunit: NMRAL1
Organism: Homo sapiens

Complexes listed under this subunit:
NMRAL1 x2 [PDB; PDB:3e5m, PDB:2exx, PDB:3dxf]